Variant: NCAPD3 mutation
KEGG variant 23310v1, Homo sapiens
Type: Loss of function
Gene: NCAPD3  condensin-2 complex subunit D3 isoform 1

Variations:
  mutations; OmimVar: 609276

Networks:
  Chromosome cohesion and segregation (nt06512)

Diseases:
  Primary microcephaly (H00269)

References:
  Martin CA et al. Mutations in genes encoding condensin complex proteins cause microcephaly through decatenation failure at mitosis. Genes Dev 30:2158-2172 (2016) doi:10.1101/gad.286351.116
